Thermodynamics of the reactions of 2-dehydropantoate 2-reductase (EC 1.1.1.169), NIST TECRDB

(R)-pantoate(aq) + NADP(ox) = 2-dehydropantoate(aq) + NADP(red)(aq)
  00ZHE/BLA Method: spectrophotometry.
  - K' 0.00148, T 298.15 K, pH 7.5, rating B